Pathway: L-isoleucine biosynthesis
Organism: Haemophilus influenzae (strain 86-028NP)

Class: Amino-acid biosynthesis

Sub-pathway: L-isoleucine from 2-oxobutanoate
Step 2 of 4: Ketol-acid reductoisomerase (NADP(+)), gene ilvC (NTHI0804), UniProt Q4QMN4, EC 1.1.1.86
  (2R)-2,3-dihydroxy-3-methylbutanoate + NADP(+) = (2S)-2-acetolactate + NADPH + H(+) [RHEA:22068]
  (2R,3R)-2,3-dihydroxy-3-methylpentanoate + NADP(+) = (S)-2-ethyl-2-hydroxy-3-oxobutanoate + NADPH + H(+) [RHEA:13493]
  Cofactors: Mg(2+)
  Evidence for the pathway: by sequence model
Step 3 of 4: Dihydroxy-acid dehydratase, gene ilvD (NTHI0895), UniProt Q4QMF8, EC 4.2.1.9
  (2R)-2,3-dihydroxy-3-methylbutanoate => 3-methyl-2-oxobutanoate + H2O [RHEA:24809]
  (2R,3R)-2,3-dihydroxy-3-methylpentanoate => (S)-3-methyl-2-oxopentanoate + H2O [RHEA:27694]
  Cofactors: [2Fe-2S] cluster, Mg(2+)
  Evidence for the pathway: by sequence model
